Pathway figure: Investigation of Scutellaria Barbata’s immunological mechanism against thyroid cancer using network pharmacology and experimental validation
Paper: Investigation of Scutellaria Barbata’s immunological mechanism against thyroid cancer using network pharmacology and experimental validation. Gen  Ouyang, et al. Sci Rep. 2025;15(NA). PMC11747344, F6
Automatic matches of the figure's words to Homo sapiens gene names (unchecked): BRAF, RET, TPR, TFG, CTNNB1, BAX, POLK, CCND1, MTOR, RHEB, TSC2, IRS1, RAC1, SYK, BCR, CD19, CDC37, RBL2, PTEN, FAR1, BAD, MB, MDM2

Caption: (A, B) Visualization of Pathways for TC and PI3K-AKT Signaling Pathway
